ARCN1
Organism: Homo sapiens

Complexes listed under this subunit:
- Beta/delta-coat protein subcomplex: ARCN1, COPB1 [Compleat; PMID 9482852]
- Arf1-beta/delta-coat protein subcomplex: ARCN1, COPB1, ARF1 [Compleat; PMID 9482852]
- Coatomer-Arf1 complex: COPE, COPB2, ARCN1, COPB1, COPA, COPZ1, ARF1, COPG1 [Compleat; PMID 9482852]
- COPI: COPE, COPB2, ARCN1, COPB1, COPA, COPZ1, ARFGAP2, ARFGAP3, COPZ2, COPG2, COPG1 [Compleat; PMID 1461285]
- Coatomer complex: COPE, COPB2, ARCN1, COPB1, COPA, COPZ1, COPG1 [Compleat, ComplexPortal; PMID 9482852, 33378371, 17360540, 14729954, 14755292; PDB:6U3V]
- COPI vesicle coat complex, COPG2-COPZ1 variant: COPE, COPB2, ARCN1, COPB1, COPA, COPZ1, COPG2 [ComplexPortal; PMID 17360540, 14755292, 14729954, 33378371; PDB:6U3V]
- COPI vesicle coat complex, COPG1-COPZ2 variant: COPE, COPB2, ARCN1, COPB1, COPA, COPZ2, COPG1 [ComplexPortal; PMID 17360540, 14755292, 14729954, 33378371; PDB:6U3V]